GTP cyclohydrolase-2 (RIB1, YBL033C, UniProt P38066); also called GTP cyclohydrolase II

Organism: Saccharomyces cerevisiae S288C
EC: 3.5.4.25
Location: Cytoplasmic
General function: Involved in GTP cyclohydrolase II activity
Specific function: Catalyzes the conversion of GTP to 2,5-diamino-6- ribosylamino-4(3H)-pyrimidinone 5'-phosphate (DARP), formate and pyrophosphate

Pathways
Riboflavin metabolism (PW002443); Riboflavin metabolism (ec00740)

Reactions
GTP + water => Formic acid + Pyrophosphate + 2,5-Diamino-6-(1-D-ribosylamino)pyrimidin-4(3H)-one 5'-phosphate
GTP + water => Pyrophosphate + Formic acid + 2,5-Diamino-4-hydroxy-6-(5-phosphoribosylamino)pyrimidine + hydron

Metabolites
2,5-Diamino-4-hydroxy-6-(5-phosphoribosylamino)pyrimidine; Pyrophosphate; Formic acid; GTP; hydron; water; 2,5-Diamino-6-(1-D-ribosylamino)pyrimidin-4(3H)-one 5'-phosphate

Gene Ontology
Function: GTP cyclohydrolase activity; GTP cyclohydrolase II activity; catalytic activity; hydrolase activity; hydrolase activity, acting on carbon-nitrogen (but not peptide) bonds; hydrolase activity, acting on carbon-nitrogen (but not peptide) bonds, in cyclic amidines; cyclohydrolase activity
Process: riboflavin biosynthetic process; metabolic process; nitrogen compound metabolic process; riboflavin metabolic process

References
PMID 8091857, PMID 7813418, PMID 14562106, PMID 18407956